An enzyme

Reaction
2 malonyl-CoA + [this enzyme] + 2 NADPH + 3 H+ + S-adenosyl-L-methionine = (S)-2-methylbutanoyl-[this enzyme] + 2 CoA + 2 CO2 + 2 NADP+ + S-adenosyl-L-homocysteine + H2O

Reactions in KEGG
2 Malonyl-CoA + Acyl-carrier protein + 2 NADPH + 2 H+ + S-Adenosyl-L-methionine <=> (S)-2-Methylbutanoyl-[acp] + 2 CoA + 2 CO2 + 2 NADP+ + S-Adenosyl-L-homocysteine + H2O (R11445)

Substrates
malonyl-CoA; [this enzyme]; NADPH; H+; S-adenosyl-L-methionine

Products
(S)-2-methylbutanoyl-[this enzyme]; CoA; CO2; NADP+; S-adenosyl-L-homocysteine; H2O

Pathways
Biosynthesis of various other secondary metabolites (map00997)
Metabolic pathways (map01100)
Biosynthesis of secondary metabolites (map01110)

This enzyme is 2-methylbutanoate polyketide synthase.
EC 2.3.1.244
Class: Transferases > Acyltransferases > Transferring groups other than aminoacyl groups
Systematic name: acyl-CoA:malonyl-CoA C-acyltransferase (2-methylbutanoate-forming)
Also called: LovF

Comment
This polyketide synthase enzyme forms the (S)-2-methylbutanoate side chain during lovastatin biosynthesis by the filamentous fungus Aspergillus terreus. The overall reaction comprises a single condensation reaction followed by alpha-methylation, beta-ketoreduction, dehydration, and alpha,beta-enoyl reduction.

Orthologs
2-methylbutanoate polyketide synthase (LOVF, K20984)

History
EC 2.3.1.244 created 2015, modified 2016

References
Kennedy J et al. Modulation of polyketide synthase activity by accessory proteins during lovastatin biosynthesis. Science 284:1368-72 (1999) PMID:10334994
Meehan MJ et al. FT-ICR-MS characterization of intermediates in the biosynthesis of the alpha-methylbutyrate side chain of lovastatin by the 277 kDa polyketide synthase LovF. Biochemistry 50:287-99 (2011) PMID:21069965
